Organism: Homo sapiens
General function: Involved in voltage-gated calcium channel activity
Specific function: The beta subunit of voltage-dependent calcium channels contributes to the function of the calcium channel by increasing peak calcium current, shifting the voltage dependencies of activation and inactivation, modulating G protein inhibition and controlling the alpha-1 subunit membrane targeting
Domains: Guanylate_kin (PF00625), VGCC_beta4Aa_N (PF12052)

Associated metabolites:
Calcium; Verapamil; Nimodipine (PMID 20334460, 20335610, 19844625, 20661350, 17705883); O-Desmethylverapamil (D-702) (PMID 19125880)

Gene Ontology:
Function: transmembrane transporter activity; voltage-gated calcium channel activity; calcium channel activity; cation channel activity; ion channel activity; ion transmembrane transporter activity; substrate-specific transmembrane transporter activity; transporter activity
Process: ion transport; cation transport; transport; establishment of localization; di-, tri-valent inorganic cation transport; divalent metal ion transport; calcium ion transport

References:
PMID 15489334, PMID 9254841, PMID 11880487, PMID 9628818, PMID 10762541

Protein: Voltage-dependent L-type calcium channel subunit beta-4 (gene CACNB4, UniProt O00305, HMDBP07502, locus 2q22-q23); also called CAB4, Calcium channel voltage-dependent subunit beta 4